Reaction: 1,2-Diacylglycerol-Ld-Pe-Pool + Glycophosphatidylinositol (GPI) anchor precursor (3-(phosphoethanolaminyl-mannosyl)-glucosaminyl-acylphosphatidylinositol) (H8) = phosphatidylethanolamine + (phosphoethanolaminyl-mannosyl),(phosphoethanolaminyl)-dimannosyl-glucosaminyl-acylphosphatidylinositol (H7')
Not balanced or not checked.
Compounds:
- 1,2-Diacylglycerol-Ld-Pe-Pool (MNXM1089007; biggM:HC02057), C5H6O5*2, charge 0, SMILES [*]C(=O)OCC(CO)OC([*])=O
- Glycophosphatidylinositol (GPI) anchor precursor (3-(phosphoethanolaminyl-mannosyl)-glucosaminyl-acylphosphatidylinositol) (H8) (MNXM6282; biggM:gpi_hs)
- phosphatidylethanolamine (MNXM115; chebi:16038), C7H12NO8P*2, charge 0, SMILES [*]C(=O)OCC(COP(=O)(O)OCCN)OC([*])=O
- (phosphoethanolaminyl-mannosyl),(phosphoethanolaminyl)-dimannosyl-glucosaminyl-acylphosphatidylinositol (H7') (MNXM9493; biggM:emem2gacpail_hs)

The same reaction in each source database:
- BiGG: Glycophosphatidylinositol (GPI) anchor precursor (3-(phosphoethanolaminyl-mannosyl)-glucosaminyl-acylphosphatidylinositol) (H8) + 1,2-Diacylglycerol-Ld-Pe-Pool = (phosphoethanolaminyl-mannosyl),(phosphoethanolaminyl)-dimannosyl-glucosaminyl-acylphosphatidylinositol (H7') + Phosphatidylethanolamine (homo sapiens)

Names: HMR 8399

Source identifiers: BiGG HMR_8399
MetaNetX MNXR158858
